EC 3.1.4.3: phospholipase C (BRENDA) (part 5 of 9)
Reaction: a phosphatidylcholine + H2O = 1,2-diacyl-sn-glycerol + phosphocholine

IC50:
- 0.002 mM for 1-[hydroxy[2-(trimethylammonio)ethyl]amino]-1-oxohexadecan-2-aminium (pH and temperature not specified in the publication); Bacillus cereus [Gonzalez-Bulnes 2010]
- 0.002 mM for 2-[(benzyloxy)[2-[(tert-butoxycarbonyl)amino]hexadecanoyl]amino]-N,N,N-trimethylethanaminium (pH and temperature not specified in the publication); Bacillus cereus [Gonzalez-Bulnes 2010]
- 0.0025 mM for U-73122 (for 15 min at 18°C); Chaetopterus variopedatus [Yin 2009]
- 0.003 mM for 2-[(benzyloxy)[2-[(tert-butoxycarbonyl)amino]icosanoyl]amino]-N,N,N-trimethylethanaminium (pH and temperature not specified in the publication); Bacillus cereus [Gonzalez-Bulnes 2010]
- 0.004 mM for 1-[(benzyloxy)[2-(trimethylammonio)ethyl]amino]-1-oxohexadecan-2-aminium (pH and temperature not specified in the publication); Bacillus cereus [Gonzalez-Bulnes 2010]
- 0.004 mM for 1-[(benzyloxy)[2-(trimethylammonio)ethyl]amino]-1-oxoicosan-2-aminium (pH and temperature not specified in the publication); Bacillus cereus [Gonzalez-Bulnes 2010]
- 0.004 mM for 1-[hydroxy[2-(trimethylammonio)ethyl]amino]-1-oxoicosan-2-aminium (pH and temperature not specified in the publication); Bacillus cereus [Gonzalez-Bulnes 2010]
- 0.004 mM for 3-[(benzyloxy)[2-[(tert-butoxycarbonyl)amino]dodecanoyl]amino]-N,N,N-trimethylpropan-1-aminium (pH and temperature not specified in the publication); Bacillus cereus [Gonzalez-Bulnes 2010]
- 0.005 mM for 2-[(benzyloxy)[2-[(tert-butoxycarbonyl)amino]dodecanoyl]amino]-N,N,N-trimethylethanaminium (pH and temperature not specified in the publication); Bacillus cereus [Gonzalez-Bulnes 2010]
- 0.008 mM for tert-butyl (1-[(benzyloxy)[3-(dimethylamino)propyl]amino]-1-oxododecan-2-yl)carbamate (pH and temperature not specified in the publication); Bacillus cereus [Gonzalez-Bulnes 2010]
- 0.01 mM for 1-[(benzyloxy)[2-(trimethylammonio)ethyl]amino]-1-oxododecan-2-aminium (pH and temperature not specified in the publication); Bacillus cereus [Gonzalez-Bulnes 2010]
- 0.032 mM for 1-[(benzyloxy)[3-(dimethylammonio)propyl]amino]-1-oxododecan-2-aminium (pH and temperature not specified in the publication); Bacillus cereus [Gonzalez-Bulnes 2010]
- 0.04 mM for 1-[hydroxy[2-(trimethylammonio)ethyl]amino]-1-oxododecan-2-aminium (pH and temperature not specified in the publication); Bacillus cereus [Gonzalez-Bulnes 2010]
- 0.05 mM for 1-[(benzyloxy)[3-(trimethylammonio)propyl]amino]-1-oxododecan-2-aminium (pH and temperature not specified in the publication); Bacillus cereus [Gonzalez-Bulnes 2010]
- 0.056 mM for 2-[(benzyloxy)[2-[(tert-butoxycarbonyl)amino]octanoyl]amino]-N,N,N-trimethylethanaminium (pH and temperature not specified in the publication); Bacillus cereus [Gonzalez-Bulnes 2010]
- 0.058 mM for 1-[hydroxy[3-(trimethylammonio)propyl]amino]-1-oxododecan-2-aminium (pH and temperature not specified in the publication); Bacillus cereus [Gonzalez-Bulnes 2010]
- 0.077 mM for tert-butyl (1-[(benzyloxy)[3-(dimethylamino)propyl]amino]-1-oxooctan-2-yl)carbamate (pH and temperature not specified in the publication); Bacillus cereus [Gonzalez-Bulnes 2010]
- 0.078 mM for 3-[(benzyloxy)[2-[(tert-butoxycarbonyl)amino]octanoyl]amino]-N,N,N-trimethylpropan-1-aminium (pH and temperature not specified in the publication); Bacillus cereus [Gonzalez-Bulnes 2010]
- 0.1 mM for 1-[(benzyloxy)[3-(trimethylammonio)propyl]amino]-1-oxooctan-2-aminium (pH and temperature not specified in the publication); Bacillus cereus [Gonzalez-Bulnes 2010]
- 0.1 mM for 1-[[3-(dimethylammonio)propyl](hydroxy)amino]-1-oxododecan-2-aminium (pH and temperature not specified in the publication); Bacillus cereus [Gonzalez-Bulnes 2010]
- 0.5 mM for 1-[hydroxy[2-(trimethylammonio)ethyl]amino]-1-oxooctan-2-aminium (pH and temperature not specified in the publication); Bacillus cereus [Gonzalez-Bulnes 2010]

KM:
- kinetic parameters depend on the physicochemical properties of substrate aggregates. Larger micelles with a ratio bile salt/lipid smaller than 5 show higher activity and shorter steady state duration of less than 4 min, smaller micelles with a ratio bile salt/lipid greater than 5 show lower activity and longer steady state of about 10 min; Bacillus cereus [Ranganathan 2006]
- 0.016-1.2 mM for lecithin; Clostridium perfringens [Takahashi 1981]
- 0.025 mM for 1-palmitoyl-lysophosphatidylcholine (pH 7.5, 37°C); Plasmodium falciparum [Hanada 2002]
- 0.03 mM for diheptanoylphosphatidylcholine (micellar substrate, wild-type PLC); Bacillus cereus [Tan 1998]
- 0.0513 mM for L-alpha-lysophosphatidylcholine (pH 5.0, 37°C); Streptomyces sp. NA684 [Matsumoto 2015]
- 0.087 mM for phosphatidylinositol (PLC-beta1a, 2mM free Ca2+); Rattus norvegicus [Bahk 1994]
- 0.09 mM for sphingomyelin (pH 7.5, 37°C); Plasmodium falciparum [Hanada 2002]
- 0.137 mM for phosphatidylinositol 4,5-bisphosphate (PLC-beta1a, 2mM free Ca2+); Rattus norvegicus [Bahk 1994]
- 0.165 mM for 1-palmitoyl-lysophosphatidylcholine (Vmax 89 nmol/min mg); Homo sapiens [Sakagami 2005]
- 0.166 mM for 1,2-dipalmitoylphosphatidylcholine; Tetrahymena pyriformis [Alam 1993]
- 0.19 mM for dihexanoylphosphatidylcholine (monomeric substrate, wild-type PLC); Bacillus cereus [Tan 1998]
- 0.271 mM for 1-palmitoyl-2-oleoyl-sn-glycero-3-phosphocholine (pH 5.0, 37°C); Streptomyces sp. NA684 [Matsumoto 2015]
- 0.296 mM for 1-lauroyl-lysophosphatidylcholine (Vmax 463 nmol/min mg); Homo sapiens [Sakagami 2005]
- 0.344 mM for Glycerophosphorylcholine (Vmax 484 nmol/min mg); Homo sapiens [Sakagami 2005]
- 0.35 mM for 1,2-dipalmitoylphosphatidylcholine; Rattus norvegicus [Mateos 2006]
- 0.369 mM for phosphatidylinositol (PLC-beta1b, 2mM free Ca2+); Rattus norvegicus [Bahk 1994]
- 0.38 mM for phosphatidylcholine (water-soluble substrate); Bacillus cereus [Hansen 1993a]
- 0.434 mM for 1-linoleoyl-lysophosphatidylcholine (Vmax 285 nmol/min mg); Homo sapiens [Sakagami 2005]
- 0.44 mM for 1-myristoyl-lysophosphatidylcholine (Vmax 367 nmol/min mg); Homo sapiens [Sakagami 2005]
- 0.563 mM for 1-arachidonoyl-lysophosphatidylcholine (Vmax 470 nmol/min mg); Homo sapiens [Sakagami 2005]
- 0.571 mM for phosphatidylinositol 4,5-bisphosphate (PLC-beta1b, 2mM free Ca2+); Rattus norvegicus [Bahk 1994]
- 0.6 mM for 1,2-dipalmitoylphosphatidylcholine; Bacillus cereus [Otnaess 1977]
- 0.8 mM for sphingomyelin; Clostridium perfringens [Hanahan 1971]
- 0.9 mM for phosphatidylcholine (C-1); Streptomyces hachijoensis [Okawa 1975]
- 1.09 mM for diheptanoylphosphatidylcholine (micellar substrate, recombinant PLC); Bacillus cereus [Tan 1998]
- 1.12 mM for dihexanoylphosphatidylcholine (monomeric substrate, recombinant PLC); Bacillus cereus [Tan 1998]
- 1.8 mM for 1,2-dihexanoyl-sn-glycero-3-phosphoethanolamine (pH 7.3); Bacillus cereus [Martin 2000]
- 14.1 mM for p-Nitrophenylphosphorylcholine (37°C, pH 7.2); Pseudomonas aeruginosa [Stonehouse 2002]
- 14.8 mM for 4-nitrophenylphosphorylcholine (mutant enzyme F66W, at pH 7.0 and 50°C); Bacillus cereus [Elena 2017]
- 17.4 mM for 4-nitrophenylphosphorylcholine (mutant enzyme F66Y, at pH 7.0 and 50°C); Bacillus cereus [Elena 2017]
- 2-3 mM for phosphatidylserine; Bacillus cereus [Otnaess 1977]
- 2.4 mM for 1,2-dihexanoyl-sn-glycero-3-phosphocholine (pH 7.3); Bacillus cereus [Martin 2000]
- 2.8 mM for 1,2-dihexanoyl-sn-glycero-3-phosphocholine (at pH 6.0 and 37°C); Listeria monocytogenes [Huang 2016]
- 200 mM for p-Nitrophenylphosphorylcholine; Clostridium perfringens [Takahashi 1981]
- 25 mM for p-Nitrophenylphosphorylcholine (37°C, pH 7.4); Pseudomonas aeruginosa [Lucchesi 1994]
- 35-61 mM for p-Nitrophenylphosphorylcholine; Legionella pneumophila [Baine 1988]
- 39.5 mM for 4-nitrophenylphosphorylcholine (wild type enzyme, at pH 7.0 and 50°C); Bacillus cereus [Elena 2017]
- 4.2 mM for dihexanoylphosphatidic acid (monomeric substrate, recombinant PLC); Bacillus cereus [Tan 1998]
- 4.5 mM for 1,2-dihexanoyl-sn-glycero-3-phospho-L-serine (pH 7.3); Bacillus cereus [Martin 2000]
- 4.5-7 mM for 1,2-dipalmitoylphosphatidylethanolamine; Bacillus cereus [Otnaess 1977]
- 43.5 mM for 1,2-dibutyryl-sn-glycero-3-phosphocholine (at pH 6.0 and 37°C); Listeria monocytogenes [Huang 2016]
- 8.5 mM for 1,2-diheptanoyl-sn-glycero-3-phosphocholine (at pH 6.0 and 37°C); Listeria monocytogenes [Huang 2016]
- 9 mM for dihexanoylphosphatidic acid (monomeric substrate, wild-type PLC); Bacillus cereus [Tan 1998]

kcat:
- 0.009 s-1 for dihexanoylphosphatidic acid (monomeric substrate, wild-type PLC); Bacillus cereus [Tan 1998]
- 0.0198 s-1 for dihexanoylphosphatidic acid (monomeric substrate, recombinant PLC); Bacillus cereus [Tan 1998]
- 12.8 s-1 for 1,2-dihexanoyl-sn-glycero-3-phosphocholine (at pH 6.0 and 37°C); Listeria monocytogenes [Huang 2016]
- 13.8 s-1 for diheptanoylphosphatidylcholine (micellar substrate, wild-type PLC); Bacillus cereus [Tan 1998]
- 243 s-1 for L-alpha-lysophosphatidylcholine (pH 5.0, 37°C); Streptomyces sp. NA684 [Matsumoto 2015]
- 3.9 s-1 for 4-nitrophenylphosphorylcholine (wild type enzyme, at pH 7.0 and 50°C); Bacillus cereus [Elena 2017]
- 4.8 s-1 for 4-nitrophenylphosphorylcholine (mutant enzyme F66Y, at pH 7.0 and 50°C); Bacillus cereus [Elena 2017]
- 4.93 s-1 for dihexanoylphosphatidylcholine (monomeric substrate, recombinant PLC); Bacillus cereus [Tan 1998]
- 4000 s-1 for 1-palmitoyl-2-oleoyl-sn-glycero-3-phosphocholine (pH 5.0, 37°C); Streptomyces sp. NA684 [Matsumoto 2015]
- 5.4 s-1 for 4-nitrophenylphosphorylcholine (mutant enzyme F66W, at pH 7.0 and 50°C); Bacillus cereus [Elena 2017]
- 6.78 s-1 for dihexanoylphosphatidylcholine (monomeric substrate, wild-type PLC); Bacillus cereus [Tan 1998]
- 6.85 s-1 for diheptanoylphosphatidylcholine (micellar substrate, recombinant PLC); Bacillus cereus [Tan 1998]
- 8 s-1 for 1,2-dibutyryl-sn-glycero-3-phosphocholine (at pH 6.0 and 37°C); Listeria monocytogenes [Huang 2016]
- 8.5 s-1 for 1,2-diheptanoyl-sn-glycero-3-phosphocholine (at pH 6.0 and 37°C); Listeria monocytogenes [Huang 2016]
- 979 s-1 for p-Nitrophenylphosphorylcholine (37°C, PH 7.2); Pseudomonas aeruginosa [Stonehouse 2002]

kcat/KM:
- 0.18 mM-1 s-1 for 1,2-dibutyryl-sn-glycero-3-phosphocholine (at pH 6.0 and 37°C); Listeria monocytogenes [Huang 2016]
- 14800 mM-1 s-1 for 1-palmitoyl-2-oleoyl-sn-glycero-3-phosphocholine (pH 5.0, 37°C); Streptomyces sp. NA684 [Matsumoto 2015]
- 276 mM-1 s-1 for 4-nitrophenylphosphorylcholine (mutant enzyme F66Y, at pH 7.0 and 50°C); Bacillus cereus [Elena 2017]
- 365 mM-1 s-1 for 4-nitrophenylphosphorylcholine (mutant enzyme F66W, at pH 7.0 and 50°C); Bacillus cereus [Elena 2017]
- 4.6 mM-1 s-1 for 1,2-dihexanoyl-sn-glycero-3-phosphocholine (at pH 6.0 and 37°C); Listeria monocytogenes [Huang 2016]
- 42 mM-1 s-1 for 1,2-diheptanoyl-sn-glycero-3-phosphocholine (at pH 6.0 and 37°C); Listeria monocytogenes [Huang 2016]
- 4740 mM-1 s-1 for L-alpha-lysophosphatidylcholine (pH 5.0, 37°C); Streptomyces sp. NA684 [Matsumoto 2015]
- 98 mM-1 s-1 for 4-nitrophenylphosphorylcholine (wild type enzyme, at pH 7.0 and 50°C); Bacillus cereus [Elena 2017]

Specific activity:
- assay of enzyme in presence of organic solvent, two-phase-system; Bacillus cereus [Haftendorn 2002]
- specific activity of 33 U/mg protein; Pseudoalteromonas sp. [Mo 2009]
- 0.002 µmol/min/mg (microsomal fraction); Brassica napus [Profotova 2006]
- 0.00245 µmol/min/mg (substrate: membrane form variant surface glycoproteins); Trypanosoma brucei [Fox 1986]
- 0.029 µmol/min/mg (substrate: p-nitrophenylphosphorylcholine); Legionella pneumophila [Baine 1988]
- 0.56 µmol/min/mg (substrate: p-nitrophenylphosphorylcholine); Pseudomonas aeruginosa [Berka 1982]
- 0.78 µmol/min/mg (PLC-beta 1b, substrate: phosphatidylinositol); Rattus norvegicus [Bahk 1994]
- 1.34 µmol/min/mg (PLC-beta 1a, substrate: phosphatidylinositol); Rattus norvegicus [Bahk 1994]
- 10 µmol/min/mg; Pseudomonas aeruginosa [Dubouix 2004]
- 1010 µmol/min/mg (substrate: lecithin); Bacillus cereus [Zwaal 1974]
- 1050000 µmol/min/mg (substrate: phosphatidylinositol-4,5-bisphosphate); Homo sapiens [Meij 1996]
- 1268 µmol/min/mg (substrate: phosphatidylinositol-4,5-bisphosphate, PLC d1 with poly-His-tail, no significant change of activity after cleavage of poly-His-tail, expression at 16°C for 72 h); Homo sapiens [Ghosh 1997]
- 13.27 µmol/min/mg; Pseudomonas aeruginosa [Lucchesi 1994]
- 13190 µmol/min/mg (37°C); Bacillus cereus [Durban 2007]
- 137 µmol/min/mg; Bacillus cereus [Shiloach 1973]
- 149.7 µmol/min/mg; Pseudomonas aeruginosa [Stonehouse 2002]
- 1510 µmol/min/mg; Bacillus cereus [Little 1981]
- 1575 µmol/min/mg (substrate: phosphatidylcholine); Clostridium perfringens [Yamakawa 1977]
- 1620 µmol/min/mg (substrate: lecithin); Clostridium perfringens [Takahashi 1981]
- 17.5 µmol/min/mg (substrate: phosphatidylcholine); Pseudomonas chlororaphis subsp. aureofaciens [Sonoki 1975]
- 1940 µmol/min/mg (pH 7.3, 37°C); Pseudomonas aeruginosa [Dubouix 2004]
- 2.083 µmol/min/mg (substrate: dipalmitoylphosphatidylcholine); Tetrahymena pyriformis [Alam 1993]
- 2100 µmol/min/mg (substrate: phosphatidylcholine); Clostridium perfringens [Krug 1984]
- 3-5 µmol/min/mg (substrate: phosphatidylinositol-4,5-bisphosphate); Rattus norvegicus [Im 1992]
- 36 µmol/min/mg; Pseudomonas aeruginosa [Berk 1987]
- 404 µmol/min/mg (substrate: phosphatidylinositol-4,5-bisphosphate, PLC d3 with poly-His-tail, no significant change of activity after cleavage of poly-His-tail, expression at 16°C for 72 h); Homo sapiens [Ghosh 1997]
- 48.7 µmol/min/mg; Pseudomonas aeruginosa [Chin 1988]
- 53.13 µmol/min/mg (substrate: phosphatidylinositol-4,5-bisphosphate); Homo sapiens [Pawelczyk 1997]
- 63.3 µmol/min/mg; Pseudomonas fluorescens [Ivanov 1996]
- 74.3 µmol/min/mg (C-2, substrate: lecithin); Streptomyces hachijoensis [Okawa 1975]
- 84.6 µmol/min/mg (C-1, substrate: lecithin); Streptomyces hachijoensis [Okawa 1975]

Function:
- PC-PLC maturation between bacterial plasma membrane and bacterial cell wall, translocation across the bacterial cell wall, and activity in the host cell, schematic overview. The N-terminus of the PC-PLC propeptide regulates the compartmentalization of PC-PLC. Enzyme enzymatic activity is regulated by a 24-amino-acid propeptide Cys28-Ser51. Individual amino acid residues within the N-terminus of the PC-PLC propeptide regulate Mpl-mediated maturation of PC-PLC. A single amino acid propeptide is sufficient to inhibit PC-PLC activity, whereas a six-residue propeptide is sufficient for Mpl to mediate the proteolytic maturation of PC-PLC; Listeria monocytogenes [Slepkov 2010]
- enzyme binding to lipid vesicles is a slow, cooperative process, but after the initial cluster of bound enzyme molecules further binding and catalytic activity follows rapidly. At some late stage of enzyme activity, apparently three-dimensional structures or lipidic aggregates are formed which marks another burst of enzyme activity, and the lysis of the giant vesicle; Pseudomonas aeruginosa [Ibarguren 2013]
- establishing enzyme activity in lipid vesicles, method development, overview. Both lipase activities are sensitive to vesicle size, but in opposite ways: while phospholipase C is higher with larger vesicles, sphingomyelinase activity is lower; Clostridium perfringens [Urbina 2011]
- secondary and tertiary structure analysis of the enzyme at different pH values from pH 2.0-7.5, overview; Bacillus cereus [Shimanouchi 2013]
- sequence comparisons and three-dimensional structure modeling, overview; Nicotiana tabacum, Glycine max, Sorghum bicolor, Oryza sativa, Petunia x hybrida, Physcomitrium patens, Vitis vinifera, Populus trichocarpa, Picea sitchensis, Selaginella moellendorffii, Arabidopsis thaliana [Pokotylo 2013]
- the N-terminal domain contains the phospholipase C active site, which also incorporates zinc ions. The C-terminal C2-like PLAT (polycystin-1, lipoxygenase, alpha-toxin) domain was found to be similar to lipid binding domains in eukaryotes and appears to be responsible for binding membrane phospholipids in a calcium-dependent manner; Clostridium perfringens [Pokotylo 2013]
- the fifteen conserved amino acids Asp63, Tyr156, His166, Phe167, Phe244, His247, Asp251, Phe253, Arg265, His257, His284, Glu286, Asp314, Arg326, and Arg385 are essential for enzyme activity; Legionella pneumophila [Aurass 2013]
- evolution (the enzyme belongs to a distinct zinc metallophospholipase C family present in bacteria and fungi); Legionella pneumophila [Aurass 2013]
- evolution (the enzyme belongs to the plant non-specific phospholipase C gene family, phylogenetic tree, overview. The common ancestor of all seed plants already had at least one NPC1-, NPC2- and NPC6-like gene. Non-specific phospholipases C are a distinct type of plant phospholipid-cleaving enzyme homologous to bacterial phosphatidylcholine-specific phospholipases C); Nicotiana tabacum, Glycine max, Sorghum bicolor, Oryza sativa, Petunia x hybrida, Physcomitrium patens, Vitis vinifera, Populus trichocarpa, Picea sitchensis, Selaginella moellendorffii, Arabidopsis thaliana [Pokotylo 2013]
- evolution (the enzyme is a the member of phospholipase C family); Rattus norvegicus [Shao 2012]
- malfunction (NPC4 knockout plants show increased sensitivity to salinity as compared with wild-type plants. Under salt stress npc4 plants have shorter roots, lower fresh weight, and reduced seed germination); Arabidopsis thaliana [Kocourkova 2011]
- malfunction (compared to wild-type, T-DNA insertional knockouts npc3 and npc4 show shorter primary roots and lower lateral root density at low brassinolide concentrations but increased lateral root densities in response to exogenous 0.05-1.0 mM brassinolide); Arabidopsis thaliana [Wimalasekera 2010]
- malfunction (enzyme knock-out mutants of PlcC show abolished enzyme activity. Complementation of plcC knock-out mutants with wild-type plcC in trans restores the cell-associated enzyme activity defect); Legionella pneumophila [Aurass 2013]
- malfunction (inhibition of the enzyme abrogates the Yersinia pseudotuberculosis-induced repression of caspase 3 activity); Homo sapiens [Erttmann 2014]
- malfunction (npc4 knockout mutants are characterised by a reduced germination rate when sown on media containing 150 mM NaCl. Mutant npc4 plants also have reduced germination and overall viability under salt and drought stress conditions. Unlike wild-type plants, mutants overexpressing NPC4 are characterised by a higher germination level and maintain a greater root length and dry weight under both salt stress and hyperosmosis); Arabidopsis thaliana [Pokotylo 2013]
- malfunction (the N-terminal domain of a-toxin retains PC-PLC activity when expressed in Escherichia coli, but lacks haemolytic and sphingomyelinase activities that are supposedly granted by a lipoxygenase-like C-terminal domain); Clostridium perfringens [Pokotylo 2013]
- metabolism ((S)-3-methyl-2-phenyl-N-(1-phenylpropyl)-4-quinolinecarboxamide activates TRP-like ion channels through an phosphatidylcholine-specific phospholipase C-dependent signaling pathway, mechanism, overview); Mus musculus [Endo 2014]
- metabolism (membrane lipid formation, turnover, and recycling in Sinorhizobium meliloti, overview); Sinorhizobium meliloti [Zavaleta-Pastor 2010]
- metabolism (model of metabolism regulation carried out by plant cell phospholipases, overview); Nicotiana tabacum, Glycine max, Sorghum bicolor, Oryza sativa, Petunia x hybrida, Physcomitrium patens, Vitis vinifera, Populus trichocarpa, Picea sitchensis, Selaginella moellendorffii, Arabidopsis thaliana [Pokotylo 2013]
- metabolism (protein kinase C and phosphatidylcholine-specific phospholipase C, but not tyrosine kinases or phosphatidylinositol-specific phospholipase C are key players in this dual polymorphonuclear leukocyte response to bacterial infection, e.g. by Yersinia pseudotuberculosis, Escherichia coli, or Staphylococcus aureus, and by pro-inflammatory cytokine production including interleukin-8 and tumor necrosis factor-alpha); Homo sapiens [Erttmann 2014]
- metabolism (the enzyme acts as a negative regulator in abscisic acid and brassinolide signaling pathways); Setaria italica [Hu 2015]
- physiological function (NPC3 might play a rolei in thermotolerance. The enzyme is responsible for lipid conversion during phosphate-limiting conditions. Two articles non-specific phospholipases C are involved in biotic and abiotic stress responses as well as phytohormone actions. The diacylglycerol produced via the enzymes is postulated to participate in membrane remodelling, general lipid metabolism and cross-talk with other phospholipid signalling systems in plants. Mode of action of the enzyme in lipid metabolism, signal transduction, and membrane remodelling, detailed overview, inducible expression and putative signalling role); Arabidopsis thaliana [Pokotylo 2013]
- physiological function (NPC4 participates in triggering plant salt stress responses likely via abscisic acid-dependent mechanisms. The enzyme is responsible for lipid conversion during phosphate-limiting conditions. Two articles non-specific phospholipases C are involved in biotic and abiotic stress responses as well as phytohormone actions. The diacylglycerol produced via the enzymes is postulated to participate in membrane remodelling, general lipid metabolism and cross-talk with other phospholipid signalling systems in plants. Mode of action of the enzyme in lipid metabolism, signal transduction, and membrane remodelling, detailed overview, inducible expression and putative signalling role); Arabidopsis thaliana [Pokotylo 2013]
- physiological function (PC-PLC is an important enzyme that plays a key role in a variety of cellular events and lipid homoeostases); Bacillus cereus [Gonzalez-Bulnes 2010]
- physiological function (PLC activation initiates the calcium signaling system. Phospholipase C activity is necessary for methylmercury-induced interleukin-6 release. Sustained interleukin-6 exposure can be detrimental to cerebellar granule neurons, one of the major cellular targets of methylmercury cytotoxicity); Mus musculus [Chang 2011]
- physiological function (PLC activity from eggs contributes to Chaetopterus egg activation and PLCgamma may play an important role during this biological process); Chaetopterus variopedatus [Yin 2009]
- physiological function (PLCbeta is probably not involved in egg activation); Chaetopterus variopedatus [Yin 2009]
- physiological function (a phospholipase C activity, which appears to be specific for phosphatidic acid, is associated with the nicotinic acetylcholine receptor. The acetylcholine receptor may directly or indirectly influence lipid metabolism in a manner that enhances its own function); Tetronarce californica [Labriola 2010]
- physiological function (alpha-toxin inhibits the expression of tumor necrosis factor-alpha and an inducible type of NO synthase protein and mRNA. It inhibits the phosphorylation of IkappaB-alpha and p65 NF-kappaB subunit, and the NF-kappaB luciferase reporter gene activity in lipopolysaccharide-stimulated RAW 264.7 cells. Pretreatment of alpha-toxin increases the level of intracellular ceramide. Treatment with alpha-toxin alone leads to the phosphorylation of mitogen-activated protein kinases); Clostridium perfringens [Tumurkhuu 2009]
- physiological function (alpha-toxin, a major determinant of Clostridium perfringens toxicity, exhibits both phospholipase C and sphingomyelinase, EC 3.1.4.12, activities with distinct, but partially overlapping and interacting active sites); Clostridium perfringens [Urbina 2011]
- physiological function (at least one PC-PLC is a plant signaling enzyme in brassinolide signal transduction and, as shown earlier, in elicitor signal transduction); Arabidopsis thaliana [Wimalasekera 2010]
- physiological function (brain phospholipase C is involved in (+/-)-epibatidine-induced activation of central adrenomedullary outflow in rats, overview. (+/-)-epibatidine activates spinally projecting neurons expressing monoacylglycerol lipase in the rat hypothalamic paraventricular nucleus, a control center of central sympatho-adrenomedullary outflow); Rattus norvegicus [Shimizu 2012]
- physiological function (isoforms PLC1 and PLC2 play a concerted role in hemolytic and cytolytic activities although isoform PLC1 plays a more critical role in the virulence of Acinetobacter baumannii); Acinetobacter baumannii [Fiester 2016]

References:
[Hanahan 1971] Hanahan, D.J. Phospholipases (1971), The Enzymes, 3rd Ed. (Boyer, P. D. , ed. ), 5, 71-85.
[Tan 1998] Tan, C.A.; Roberts, M.F. Engineering of the nonspecific phospholipase C from Bacillus cereus: Replacement of glutamic acid-4 by alanine results in loss of interfacial catalysis and enhanced phosphomonoesterase activity (1998), Biochemistry, 37, 4275-4279.
[Pawelczyk 1997] Pawelczyk, T.; Matecki, A. Expression, purification and kinetic properties of human recombinant phospholipase C delta 3 (1997), Acta Biochim. Pol., 44, 221-229.
[Ghosh 1997] Ghosh, S.; Pawalczyk, T.; Lowenstein, J.M. Phospholipase C isoforms d1 and d3 from human fibroblasts (1997), Protein Expr. Purif., 9, 262-278.
[Meij 1996] Meij, J.T.A.; Ross, E.T. Purification and characterization of phospholipase C-¯1 mutants expressed in E.coli (1996), Biochem. Biophys. Res. Commun., 225, 705-711.
[Ivanov 1996] Ivanov, A.; Titibali, R.W.; Kostadinova, S. Characterization of a phospholipase C produced by Pseudomaonas fluorescens (1996), New Microbiol., 19, 113-121.
[Bahk 1994] Bahk, Y.Y.; Lee, Y.H.; Ryu, S.H.; Suh, P.G. Overexpression and biochemical characterization of phospholipase C-beta 1a and -beta 1b (1994), Mol. Cells, 4, 361-367.
[Alam 1993] Alam, S.; Banno, Y.; Nozawa, Y. Purification and characterization of phospholipase C preferentially hydrolysing phosphatidylcholine in Tetrahymena membranes (1993), J. Eukaryot. Microbiol., 40, 775-781.
[Im 1992] Im, M.J.; Gray, C.; Rim, A.J. Characterization of a phospholipase C activity regulated by the purified Gh in reconstitution systems (1992), J. Biol. Chem., 267, 8887-8894.
[Baine 1988] Baine, W.B. A phospholipase C fron the Dallas IE strain of Legionella pneumophila serogroup. V. Purification and characterization of conditions for optimal activity with an artificial substrate (1988), J. Gen. Microbiol., 134, 489-498.
[Fox 1986] Fox, J.A.; Duszenko, M.; Ferguson, M.A.J.; Low, M.G.; Cross, G.A.M. Purification and characterization of a novel glycan-phosphatidylinositol-specific phospholipase C from Trypanosoma brucei (1986), J. Biol. Chem., 261, 15767-15771.
[Krug 1984] Krug, E.; Kent, C. Phospholipase C from Clostridium perfringens: Preparation and characterization of homogenous enzyme (1984), Arch. Biochem. Biophys., 231, 400-410.
[Berka 1982] Berka, R.M.; Vasil, M.L. Phospholipase C (heat-labile hemolysin) of Pseudomonas aeruginosa: Purification and preliminary characterization (1982), J. Bacteriol., 152, 239-245.
[Takahashi 1981] Takahashi, T.; Sugahara, T.; Ohsaka, A. Phospholipase C from Clostridium perfringens (1981), Methods Enzymol., 71, 710-725.
[Little 1981] Little, C. Phospholipase C from Bacillus cereus (1981), Methods Enzymol., 71, 725-730.
[Yamakawa 1977] Yamakawa, Y.; Ohsaka, A. Purification and some properties of phospholipase C (a-toxin) of Clostridium perfringens (1977), J. Biochem., 81, 115-126.
[Otnaess 1977] Otnaess, A.B.; Little, C.; Sletten, K.; Wallin, R.; Johnsen, S.; Flengsrud, R.; Prydz, H. Some characteristics of phospholipase C from Bacillus cereus (1977), Eur. J. Biochem., 79, 459-468.
[Sonoki 1975] Sonoki, S.; Ikezawa, H. Studies on phospholipase C from Pseudomonas aureofaciens. Purification and some properties of phospholipase C (1975), Biochim. Biophys. Acta, 403, 412-424.
[Okawa 1975] Okawa, Y.; Yamaguchi, T. Studies on phospholipases from Streptomyces. Purification and properties of Streptomyces hachijoensis phospholipase C (1975), J. Biochem., 78, 537-545.
[Zwaal 1974] Zwaal, R.F.A.; Roelofsen, B. Phospholipase C (phosphatidylcholine cholinephosphohydrolase, EC 3.1.4.3) from Bacillus cereus (1974), Methods Enzymol., 32, 154-161.
[Shiloach 1973] Shiloach, J.; Bauer, S.; Vlodavsky, I.; Selinger, Z. Phospholipase C from Bacillus cereus: Production, purification, and properties (1973), Biotechnol. Bioeng., 15, 551-560.
[Hansen 1993a] Hansen, S.; Hough, E.; Svensson, L.A.; Wong, Y.L.; Martin, S.F. Crystal structure of phospholipase C from Bacillus cereus complexed with a substrate analogue (1993), J. Mol. Biol., 234, 179-189.
[Haftendorn 2002] Haftendorn, R.; Ulbrich-Hofmann, R. Activity of phospholipase C in two-phase systems (2002), Anal. Biochem., 306, 144-147.
[Martin 2000] Martin, S.F.; Follows, B.C.; Hergenrother, P.J.; Trotter, B.K. The choline binding site of phospholipase C (Bacillus cereus): insights into substrate specificity (2000), Biochemistry, 39, 3410-3415.
[Hanada 2002] Hanada, K.; Palacpac, N.M.Q.; Magistrado, P.A.; Kurokawa, K.; Rai, G.; Sakata, D.; Hara, T.; Horii, T.; Nishijima, M.; Mitamura, T. Plasmodium falciparum phospholipase C hydrolyzing sphingomyelin and lysocholinephospholipids is a possible target for malaria chemotherapy (2002), J. Exp. Med., 195, 23-34.
[Dubouix 2004] Dubouix, A.; Nieto, M.; Fauvel, J.; Chap, H.; Marty, N.; Salles, J.P.; Gaits, F. A simple and reliable method for rapid production and purification of Pseudomonas aeruginosa haemolytic phospholipase C (2004), Lett. Appl. Microbiol., 38, 191-196.
[Berk 1987] Berk, R.S.; Brown, D.; Coutinho, I.; Meyers, D. In vivo studies with two phospholipase C fractions from Pseudomonas aeruginosa (1987), Infect. Immun., 55, 1728-1730.
[Lucchesi 1994] Lucchesi, G.I.; Domenech, C.E. A simple and reliable method for the purification of Pseudomonas aeruginosa phospholipase C produced in a high phosphate medium containing choline (1994), Int. J. Biochem., 26, 155-162.
[Chin 1988] Chin, J.C.; Watts, J.E. Biological properties of phospholipase C purified from a fleecerot isolate of Pseudomonas aeruginosa (1988), J. Gen. Microbiol., 134, 2567-2575.
[Stonehouse 2002] Stonehouse, M.J.; Cota-Gomez, A.; Parker, S.K.; Martin, W.E.; Hankin, J.A.; Murphy, R.C.; Chen, W.; Lim, K.B.; Hackett, M.; Vasil, A.I.; Vasil, M.L. A novel class of microbial phosphocholine-specific phospholipases C (2002), Mol. Microbiol., 46, 661-676.
[Sakagami 2005] Sakagami, H.; Aoki, J.; Natori, Y.; Nishikawa, K.; Kakehi, Y.; Arai, H. Biochemical and molecular characterization of a novel choline-specific glycerophosphodiester phosphodiesterase belonging to the nucleotide pyrophosphatase/phosphodiesterase family (2005), J. Biol. Chem., 280, 23084-23093.
[Mateos 2006] Mateos, M.V.; Uranga, R.M.; Salvador, G.A.; Giusto, N.M. Coexistence of phosphatidylcholine-specific phospholipase C and phospholipase D activities in rat cerebral cortex synaptosomes (2006), Lipids, 41, 273-280.
[Durban 2007] Durban, M.A.; Silbersack, J.; Schweder, T.; Schauer, F.; Bornscheuer, U.T. High level expression of a recombinant phospholipase C from Bacillus cereus in Bacillus subtilis (2007), Appl. Microbiol. Biotechnol., 74, 634-639.
[Ranganathan 2006] Ranganathan, R.; Tcacenco, C.M.; Rosseto, R.; Hajdu, J. Characterization of the kinetics of phospholipase C activity toward mixed micelles of sodium deoxycholate and dimyristoylphosphatidylcholine (2006), Biophys. Chem., 122, 79-89.
[Profotova 2006] Profotova, B.; Burketova, L.; Novotna, Z.; Martinec, J.; Valentova, O. Involvement of phospholipases C and D in early response to SAR and ISR inducers in Brassica napus plants (2006), Plant Physiol. Biochem., 44, 143-151.
[Mo 2009] Mo, S.; Kim, J.H.; Cho, K.W. A novel extracellular phospholipase C purified from a marine bacterium, Pseudoalteromonas sp. J937 (2009), Biotechnol. Lett., 31, 89-94.
[Tumurkhuu 2009] Tumurkhuu, G.; Koide, N.; Dagvadorj, J.; Noman, A.S.; Iftekar-E-Khuda, I.; Naiki, Y.; Komatsu, T.; Yoshida, T.; Oda, M.; Nagahama, M.; Sakurai, J.; Yokochi, T. The inhibition of lipopolysaccharide-induced tumor necrosis factor-alpha and nitric oxide production by Clostridium perfringens alpha-toxin and its relation to alpha-toxin-induced intracellular ceramide generation (2009), Int. J. Med. Microbiol., 299, 554-562.
[Yin 2009] Yin, X.; Eckberg, W.R. Characterization of phospholipases C beta and gamma and their possible roles in Chaetopterus egg activation (2009), Mol. Reprod. Dev., 76, 460-470.
[Slepkov 2010] Slepkov, E.R.; Pavinski Bitar, A.; Marquis, H. Differentiation of propeptide residues regulating the compartmentalization, maturation and activity of the broad-range phospholipase C of Listeria monocytogenes (2010), Biochem. J., 432, 557-563.
[Urbina 2011] Urbina, P.; Collado, M.I.; Alonso, A.; Goni, F.M.; Flores-Diaz, M.; Alape-Giron, A.; Ruysschaert, J.M.; Lensink, M.F. Unexpected wide substrate specificity of C. perfringens alpha-toxin phospholipase C (2011), Biochim. Biophys. Acta, 1808, 2618-2627.
[Gonzalez-Bulnes 2010] Gonzalez-Bulnes, P.; Gonzalez-Roura, A.; Canals, D.; Delgado, A.; Casas, J.; Llebaria, A. 2-aminohydroxamic acid derivatives as inhibitors of Bacillus cereus phosphatidylcholine preferred phospholipase C PC-PLC(Bc) (2010), Bioorg. Med. Chem., 18, 8549-8555.
[Labriola 2010] Labriola, J.M.; daCosta, C.J.; Wang, S.; Figeys, D.; Smith, J.C.; Sturgeon, R.M.; Baenziger, J.E. Phospholipase C activity affinity purifies with the Torpedo nicotinic acetylcholine receptor (2010), J. Biol. Chem., 285, 10337-10343.
[Kocourkova 2011] Kocourkova, D.; Krckova, Z.; Pejchar, P.; Veselkova, S.; Valentova, O.; Wimalasekera, R.; Scherer, G.F.; Martinec, J. The phosphatidylcholine-hydrolysing phospholipase C NPC4 plays a role in response of Arabidopsis roots to salt stress (2011), J. Exp. Bot., 62, 3753-3763.
[Wimalasekera 2010] Wimalasekera, R.; Pejchar, P.; Holk, A.; Martinec, J.; Scherer, G.F. Plant phosphatidylcholine-hydrolyzing phospholipases C NPC3 and NPC4 with roles in root development and brassinolide signaling in Arabidopsis thaliana (2010), Mol. Plant, 3, 610-625.
[Chang 2011] Chang, J.Y. Methylmercury-induced IL-6 release requires phospholipase C activities (2011), Neurosci. Lett., 496, 152-156.
[Zavaleta-Pastor 2010] Zavaleta-Pastor, M.; Sohlenkamp, C.; Gao, J.; Guan, Z.; Zaheer, R.; Finan, T.; Raetz, C.; Lopez-Lara, I.; Geiger, O. Sinorhizobium meliloti phospholipase C required for lipid remodeling during phosphorus limitation (2010), Proc. Natl. Acad. Sci. USA, 107, 302-307.
[Endo 2014] Endo, T.; Yanagawa, Y.; Komatsu, Y. Substance P activates Ca2+-permeable nonselective cation channels through a phosphatidylcholine-specific phospholipase C signaling pathway in nNOS-expressing GABAergic neurons in visual cortex (2014), Cereb. Cortex, 26, 669-682.
[Ibarguren 2013] Ibarguren, M.; Sot, J.; Montes, L.R.; Vasil, A.I.; Vasil, M.L.; Goni, F.M.; Alonso, A. Recruitment of a phospholipase C/sphingomyelinase into non-lamellar lipid droplets during hydrolysis of lipid bilayers (2013), Chem. Phys. Lipids, 166, 12-17.
[Shimanouchi 2013] Shimanouchi, T.; Kawasaki, H.; Fuse, M.; Umakoshi, H.; Kuboi, R. Membrane fusion mediated by phospholipase C under endosomal pH conditions (2013), Colloids Surf. B Biointerfaces, 103, 75-83.
[Shimizu 2012] Shimizu, T.; Tanaka, K.; Nakamura, K.; Taniuchi, K.; Yokotani, K. Brain phospholipase C, diacylglycerol lipase and monoacylglycerol lipase are involved in (+/-)-epibatidine-induced activation of central adrenomedullary outflow in rats (2012), Eur. J. Pharmacol., 691, 93-102.
[Shao 2012] Shao, J.; Sun, C.; Su, L.; Zhao, J.; Zhang, S.; Miao, J. Phosphatidylcholine-specific phospholipase C/heat shock protein 70 (Hsp70)/transcription factor B-cell translocation gene 2 signaling in rat bone marrow stromal cell differentiation to cholinergic neuron-like cells (2012), Int. J. Biochem. Cell Biol., 44, 2253-2260.
[Aurass 2013] Aurass, P.; Schlegel, M.; Metwally, O.; Harding, C.R.; Schroeder, G.N.; Frankel, G.; Flieger, A. The Legionella pneumophila Dot/Icm-secreted effector PlcC/CegC1 together with PlcA and PlcB promotes virulence and belongs to a novel zinc metallophospholipase C family present in bacteria and fungi (2013), J. Biol. Chem., 288, 11080-11092.
[Erttmann 2014] Erttmann, S.F.; Gekara, N.O.; Faellman, M. Bacteria induce prolonged PMN survival via a phosphatidylcholine-specific phospholipase C- and protein kinase C-dependent mechanism (2014), PLoS ONE, 9, e87859.
[Pokotylo 2013] Pokotylo, I.; Pejchar, P.; Potocky, M.; Kocourkova, D.; Krckova, Z.; Ruelland, E.; Kravets, V.; Martinec, J. The plant non-specific phospholipase C gene family. Novel competitors in lipid signalling (2013), Prog. Lipid Res., 52, 62-79.
[Hu 2015] Hu, L.; Xue, F.; Li, W.; Wang, E.; Xu, Z.; Li, L.; Zhou, Y.; Jia, G.; Diao, X.; Ma, Y.; Chen, M. Cloning and functional analysis of nonspecific phospholipase C gene SiNPC4 in foxtail millet (Setaria italic) (2015), Acta Agron. Sinica, 41, 1017-1026 .
[Huang 2016] Huang, Q.; Gershenson, A.; Roberts, M.F. Recombinant broad-range phospholipase C from Listeria monocytogenes exhibits optimal activity at acidic pH (2016), Biochim. Biophys. Acta, 1864, 697-705 .
[Matsumoto 2015] Matsumoto, Y.; Sugimori, D. Substrate recognition mechanism of Streptomyces phospholipase D and enzymatic measurement of plasmalogen (2015), J. Biosci. Bioeng., 120, 372-379 .
[Fiester 2016] Fiester, S.E.; Arivett, B.A.; Schmidt, R.E.; Beckett, A.C.; Ticak, T.; Carrier, M.V.; Ghosh, R.; Ohneck, E.J.; Metz, M.L.; Sellin Jeffries, M.K.; Actis, L.A. Iron-regulated phospholipase C activity contributes to the cytolytic activity and virulence of Acinetobacter baumannii (2016), PLoS ONE, 11, e0167068 .
[Elena 2017] Elena, C.; Cerminati, S.; Ravasi, P.; Rasia, R.; Peiru, S.; Menzella, H.; Castelli, M. B. cereus phospholipase C engineering for efficient degumming of vegetable oil (2017), Process Biochem., 54, 67-72 .